Curated chemical-gene interactions, Comparative Toxicogenomics Database
Organism: Fundulus heteroclitus

The compound results in decreased activity of protein:
- CYP1A1 (PMID 11749126)

The compound results in decreased expression of protein:
- CYP1A1 (PMID 11749126)

Interactions in context:
- the compound inhibits the reaction [Benzo(a)pyrene results in increased activity of CYP1A protein] (PMID 19269699)
- the compound inhibits the reaction [beta-Naphthoflavone results in increased activity of CYP1A protein] (PMID 15579409)

Compound: fluoranthene (MeSH C007738)
